Curated chemical-gene interactions, Comparative Toxicogenomics Database
Organism: Homo sapiens

The compound results in increased expression of protein:
- BAD, BAK1, BAX, BCL2, BCL2L1, YWHAQ (PMID 10822281)

The compound affects the expression of protein:
- BAK1 (PMID 10822281)

The compound results in decreased expression of protein:
- BCL2 (PMID 10822281)

The compound results in increased cleavage of protein:
- BCL2 (PMID 10822281)

The compound results in increased activity of protein:
- CASP3 (PMID 10822281)

The compound results in decreased activity of protein:
- CYP2B6 (PMID 15769884)

Interactions in context:
- ABCC1 protein results in decreased susceptibility to the compound (PMID 11778547)
- ALDH1A1 protein affects the susceptibility to the compound (PMID 18854779)
- ALDH3A1 protein affects the susceptibility to the compound (PMID 18854779)
- APEX1 protein mutant form results in increased susceptibility to the compound (PMID 19470598)
- [Melphalan co-treated with the compound co-treated with Cyclophosphamide] results in decreased expression of BCHE protein (PMID 4672170)
- CYP2B6 gene SNP affects the export of the compound (PMID 19076156)
- CYP2B6 protein affects the susceptibility to the compound (PMID 19076156)
- the compound inhibits the reaction [CYP2B6 protein results in increased hydrolysis of Bupropion] (PMID 18611395)
- the compound inhibits the reaction [CYP2B6 protein results in increased hydroxylation of Bupropion] (PMID 23777987)
- CYP3A4 gene SNP affects the export of the compound (PMID 19076156)
- CYP3A4 protein affects the susceptibility to the compound (PMID 19076156)
- CYP3A5 gene SNP affects the export of the compound (PMID 19076156)
- CYP3A5 protein affects the susceptibility to the compound (PMID 19076156)
- ERBB2 protein affects the susceptibility to the compound (PMID 10327070)
- ERBB2 protein results in decreased susceptibility to [Cyclophosphamide co-treated with the compound co-treated with Carboplatin] (PMID 16446318)
- GSTA1 gene SNP affects the export of the compound (PMID 19076156)
- GSTA1 protein affects the metabolism of [the compound co-treated with Glutathione] (PMID 7712478)
- GSTA1 protein affects the susceptibility to the compound (PMID 19076156)
- GSTP1 gene affects the reaction [Glutathione affects the metabolism of the compound] (PMID 10334868)
- GSTP1 gene affects the susceptibility to the compound (PMID 10334868, 12360105)
- GSTP1 gene polymorphism affects the metabolism of the compound (PMID 10334868)
- GSTP1 gene polymorphism results in decreased susceptibility to the compound (PMID 10334868)
- GSTP1 gene SNP affects the export of the compound (PMID 19076156)
- GSTP1 protein affects the metabolism of [the compound co-treated with Glutathione] (PMID 7712478)
- GSTP1 protein affects the susceptibility to the compound (PMID 10334868, 19076156)
- GSTP1 protein results in increased metabolism of the compound (PMID 10334868)
- the compound inhibits the reaction [Primaquine results in increased expression of HBG2 protein] (PMID 19616568)
- OGG1 protein results in decreased susceptibility to the compound (PMID 11181913, 11431349)
- the compound inhibits the reaction [SLCO2B1 protein results in increased uptake of Cascade Blue] (PMID 30863990)

Compound: Thiotepa (MeSH D013852)
